AMP biosynthesis via salvage pathway in Psychromonas ingrahamii (strain DSM 17664 / CCUG 51855 / 37)

Class: Purine metabolism

Sub-pathway: AMP from ADP
Step 1 of 1: Adenylate kinase, gene adk (Ping_0957), UniProt A1STI3, EC 2.7.4.3
  AMP + ATP = 2 ADP [RHEA:12973]
  Location: Cytoplasm
  Evidence for the pathway: by sequence model

Sub-pathway: AMP from adenine
Step 1 of 1: Adenine phosphoribosyltransferase, gene apt (Ping_2278), UniProt A1SX04, EC 2.4.2.7
  AMP + diphosphate = 5-phospho-alpha-D-ribose 1-diphosphate + adenine [RHEA:16609]
  Location: Cytoplasm
  Evidence for the pathway: by sequence model
